A human disease entry

[Genes]
- ACKR1 (protection) (atypical chemokine receptor 1 (Duffy blood group))
- CD36 (susceptibility/reduced risk) (CD36 molecule (CD36 blood group))
- CISH (susceptibility) (cytokine inducible SH2 containing protein)
- CR1 (resistance) (complement C3b/C4b receptor 1 (Knops blood group))
- FCGR2A (susceptibility) (Fc gamma receptor IIa)
- FCGR2B (resistance) (Fc gamma receptor IIb)
- G6PD (resistance) (glucose-6-phosphate dehydrogenase)
- GYPA (resistance) (glycophorin A (MNS blood group))
- GYPB (resistance) (glycophorin B (MNS blood group))
- GYPC (resistance) (glycophorin C (Gerbich blood group))
- HBB (resistance) (hemoglobin subunit beta)
- ICAM1 (susceptibility) (intercellular adhesion molecule 1)
- NOS2 (resistance) (nitric oxide synthase 2)
- SLC4A1 (resistance) (solute carrier family 4 member 1 (Diego blood group))
- TIRAP (protection) (TIR domain containing adaptor protein)
- TNF (susceptibility) (tumor necrosis factor)

[Pathogens]
- Plasmodium falciparum (Falciparum malaria)
- Plasmodium vivax (Vivax malaria)
- Plasmodium knowlesi H
- Plasmodium malariae
- Plasmodium brasilianum
- Plasmodium ovale

[Pathways]
- IGSF CAM signaling (hsa04517)
- Integrin signaling (hsa04518)

[Networks]
- IgSF CAM signaling (nt06546)
- Integrin signaling (nt06548)

[Drugs]
- Doxycycline hyclate
- Doxycycline calcium
- Sulfadiazine
- Chloroquine phosphate
- Hydroxychloroquine sulfate
- Primaquine phosphate
- Tafenoquine succinate
- Atovaquone and proguanil hydrochloride
- Quinine sulfate
- Mefloquine hydrochloride
- Pyrimethamine
- Artesunate
- Artemether and lumefantrine

The disease described above: Malaria
KEGG disease H00361
Category: Parasitic infectious disease

Malaria, the most common parasitic disease in the world, is caused by Plasmodium parasites that are transmitted by female Anopheline mosquitoes. Plasmodium infections result in a spectrum of clinical effects, including asymptomatic parasitemia, severe malaria, and death. Most severe cases occur in sub-Saharan Africa. In severe malaria, complications such as anemia, respiratory distress, renal failure, and cerebral malaria are observed in addition to cyclical fevers.

[Disease pathway maps]
- Malaria (hsa05144)

[Classification]
- Human diseases in ICD-11 classification > 01 Certain infectious or parasitic diseases > Parasitic diseases > Malaria > 1F40  Malaria due to Plasmodium falciparum
- Human diseases in ICD-11 classification > 01 Certain infectious or parasitic diseases > Parasitic diseases > Malaria > 1F41  Malaria due to Plasmodium vivax
- Human diseases in ICD-11 classification > 01 Certain infectious or parasitic diseases > Parasitic diseases > Malaria > 1F42  Malaria due to Plasmodium malariae
- Human diseases in ICD-11 classification > 01 Certain infectious or parasitic diseases > Parasitic diseases > Malaria > 1F43  Malaria due to Plasmodium ovale
- Pathway-based classification of diseases > Cellular processes > nt06546  IgSF CAM signaling
- Pathway-based classification of diseases > Cellular processes > nt06548  Integrin signaling
- Genome-based classification of infectious diseases > Parasitic infections (protists) > Infections caused by Alveolates
- Infectious diseases by law in Japan [br08406.html]

[Comment]
- Vector: Anopheles gambiae (African malaria mosquito) [GN:aga]

[Cross-references]
- ICD-11: 1F40 1F41 1F42 1F43
- MeSH: D008288
- MedlinePlus: 000621
- OMIM: 611162

[References]
- Antinori S et al. Plasmodium knowlesi: the emerging zoonotic malaria parasite. Acta Trop 125:191-201 (2013) doi:10.1016/j.actatropica.2012.10.008
- Plewes K et al. Malaria: What's New in the Management of Malaria? Infect Dis Clin North Am 33:39-60 (2019) doi:10.1016/j.idc.2018.10.002
- Zimmerman PA et al. Emergence of FY*A(null) in a Plasmodium vivax-endemic region of Papua New Guinea. Proc Natl Acad Sci U S A 96:13973-7 (1999) PMID:10570183 [ACKR1]
- Aitman TJ et al. Malaria susceptibility and CD36 mutation. Nature 405:1015-6 (2000) PMID:10890433 [CD36]
- Khor CC et al. CISH and susceptibility to infectious diseases. N Engl J Med 362:2092-101 (2010) PMID:20484391 [CISH]
- Teeranaipong P et al. A functional single-nucleotide polymorphism in the CR1 promoter region contributes to protection against cerebral malaria. J Infect Dis 198:1880-91 (2008) PMID:18954261 [CR1]
- Omi K et al. Fcgamma receptor IIA and IIIB polymorphisms are associated with susceptibility to cerebral malaria. Parasitol Int 51:361-6 (2002) PMID:12421634 [FCGR2A]
- Clatworthy MR et al. Systemic lupus erythematosus-associated defects in the inhibitory receptor FcgammaRIIb reduce susceptibility to malaria. Proc Natl Acad Sci U S A 104:7169-74 (2007) PMID:17435165 [FCGR2B]
- ALLISON AC and CLYDE DF. Malaria in African children with deficient erythrocyte glucose-6-phosphate dehydrogenase. Br Med J 1:1346-9 (1961) PMID:13682585 [G6PD]
- Band G et al. A novel locus of resistance to severe malaria in a region of ancient balancing selection. Nature 526:253-7 (2015) PMID:26416757 [GYPA GYPB GYPC]
- Modiano D et al. Haemoglobin C protects against clinical Plasmodium falciparum malaria. Nature 414:305-8 (2001) PMID:11713529 [HBB]
- Fernandez-Reyes D et al. A high frequency African coding polymorphism in the N-terminal domain of ICAM-1 predisposing to cerebral malaria in Kenya. Hum Mol Genet 6:1357-60 (1997) PMID:9259284 [ICAM1]
- Kun JF et al. Polymorphism in promoter region of inducible nitric oxide synthase gene and protection against malaria. Lancet 351:265-6 (1998) PMID:9457101 [NOS2]
- Allen SJ et al. Prevention of cerebral malaria in children in Papua New Guinea by southeast Asian ovalocytosis band 3. Am J Trop Med Hyg 60:1056-60 (1999) PMID:10403343 [SLC4A1]
- Khor CC et al. A Mal functional variant is associated with protection against invasive pneumococcal disease, bacteremia, malaria and tuberculosis. Nat Genet 39:523-8 (2007) PMID:17322885 [TIRAP]
- McGuire W et al. Variation in the TNF-alpha promoter region associated with susceptibility to cerebral malaria. Nature 371:508-10 (1994) PMID:7935762 [TNF]
